One subsystem of OptFlux repository model iFF708, a genome-scale metabolic model of an organism that the file does not name: 3 reactions.

1. Urea carboxylase
   urea + ATP + CO2 ⇌ ADP + phosphate + urea-1-carboxylate  (cytosol)

2. Allophanate hydrolase
   urea-1-carboxylate → 2 CO2 + 2 NH3  (cytosol)

3. Probable hydrolase NIT2
   indole-3-acetonitrile → indoleacetate + NH3  (cytosol)

Subsystem: Nitrogen metabolism